Pathway figure: Marked alterations in the distal gut microbiome linked to diet-induced obesity
Paper: Marked alterations in the distal gut microbiome linked to diet-induced obesity. Peter J. Turnbaugh, et al. Cell Host Microbe. ;3(4):213-223. PMC3687783, Figure 5

Caption: Predicted gene presence calls for the Western diet microbiome and/or the E.dolichum genome are displayed in the upper right. Fermentation end-products and cellular biomass are highlighted in white ellipses. Note that culture-based studies of E.dolichum have demonstrated its ability to produce lactate, acetate, and butyrate (), suggesting that the apparent gap in the pathway for generating butyrate reflects the draft nature of the genome assembly or the possibility that this organism uses novel enzymes to generate this end-product of anaerobic fermentation. Abbreviations for enzymes (in boldface): Pgi, phosphoglucose isomerase; Pfk, phosphofructokinase; Fba, fructose-1,6-bisphosphate aldolase; Tpi, triose-phosphate isomerase; Gap, glyceraldehyde-3-phosphate dehydrogenase; Pgk, phosphoglycerate kinase; Pgm, phosphoglycerate mutase; Eno, enolase; Pyk, pyruvate kinase; EI, PTS enzyme I; HPr, PTS protein HPr; EIIA/B/C, PTS proteins; DXPS, 1-deoxy-D-xylulose-5-phosphate synthase; DXPR, DXP-reductoisomerase; MEPC, MEP cytidylyltransferase; MEK, CDP-ME kinase; MECS, MECDP-synthase; MDPS, 4-hydroxy-3-methylbut-2-en-1-yl diphosphate synthase; MDPR, 4-hydroxy-3-methylbut-2-enyl diphosphate reductase; Ldh, L-lactate dehydrogenase; Pfl, pyruvate formate-lyase; Pat, phosphate acetyltransferase; Ak, acetate kinase; Aca, acetyl-CoA C-acetyltransferase; Bhbd, 3-hydroxybutyryl-CoA dehydrogenase; Ech, enoyl-CoA hydratase; Bcd, butyryl-CoA dehydrogenase; Ptb, phosphotransbutyrylase; Bk, butyrate kinase; 1-Pfk, 1-phosphofructokinase; Npd, N-acetylglucosamine-6-phosphate deacetylase; Gpi, phosphoglucosamine isomerase; Fbf, fructan beta-fructosidase.
